Relations of Homo sapiens PLK4 in HumanCyc, through Pathway Commons
The pairs below are inferred automatically from reactions and complexes. Any citations are for those, not for the pair itself.

PLK4 catalyses a step that follows the step catalysed by OGA [PMID 11788610].